MNXR151903: 2-haloacid dehalogenase (configuration-retaining)

Reaction: an (R)-2-haloacid + H2O = a halide anion + a (2R)-2-hydroxycarboxylate
Not balanced or not checked.
Compounds:
- an (R)-2-haloacid (MNXM5914; chebi:137406), C2HO2*2, charge -1, SMILES [*]C([*])C(=O)[O-]
- H2O (WATER; mnx:WATER), H2O, charge 0, SMILES [H]O[H]
- a halide anion (MNXM727915; chebi:16042)
- a (2R)-2-hydroxycarboxylate (MNXM729443; chebi:58314), C2H2O3*, charge -1, SMILES [*][C@@H](O)C(=O)[O-]
EC numbers: 3.8.1.11 (2-haloacid dehalogenase (configuration-retaining))

The same reaction in each source database:
- MetaCyc RXN-6263: an (R)-2-halocarboxylate + H2O => a (2R)-2-hydroxyfatty acid + a halide anion + H+
- Rhea 16193: an (R)-2-haloacid + H2O = a (2R)-2-hydroxycarboxylate + a halide anion + H(+)
